MED28: innate immunity interactions
Curated in InnateDB. Organism: Homo sapiens.

MED28 interacts with ELAVL1 (physical association; MED28 rna). anti bait coimmunoprecipitation, epithelial cell, cervical cancer cell line, PMID 19322201